IL2RA: innate immunity interactions
Curated in InnateDB. Organism: Homo sapiens.

GATA3 physically associates with the IL2RA gene (physical association; IL2RA DNA). chromatin immunoprecipitation assay, T-helper 1 cell, peripheral blood, PMID 23232398
GATA3 physically associates with the IL2RA gene (physical association; IL2RA DNA). chromatin immunoprecipitation assay, T-helper 2 cell, peripheral blood, PMID 23232398
STAT5B physically associates with IL2RA gene (physical association; IL2RA DNA). chromatin immunoprecipitation array, CD4-positive, alpha-beta T cell, peripheral blood, PMID 24497979
TBX21 (T-bet) physically associates with the IL2RA gene (physical association; IL2RA DNA). chromatin immunoprecipitation assay, T-helper 1 cell, peripheral blood, PMID 23232398